Relations of Homo sapiens FBXW10 in Comparative Toxicogenomics Database, through Pathway Commons
Gene-to-gene relations here were derived automatically, often by joining two papers through a shared chemical. They need not mean that one gene acts on the other.

FBXW10 is affected by 2,3,7,8-tetrachlorodibenzodioxine [PMID 26159488]; CGP 52608 [PMID 28238834]; Copper [PMID 20971185]; N(alpha)-methyl-L-tryptophan [PMID 31054353]; S-(1,2-dichlorovinyl)-L-cysteine [PMID 35811015]; Tungsten carbide [PMID 23052192]; Zinc deficiency [PMID 18593933]; aristolochic acid A [PMID 33212167]; benzo[a]pyrene [PMID 22316170, 27901495]; benzo[e]pyrene [PMID 30157460]; bisphenol A [PMID 31601247]; cobalt atom [PMID 23052192]; endosulfan [PMID 26159488]; lipopolysaccharide [PMID 35811015]; methapyrilene [PMID 30157460]; methylisothiazolinone [PMID 31629900]; phenobarbital [PMID 19084549]; poly(amido amine) [PMID 23806026]; silicon dioxide [PMID 23806026]; sodium arsenite [PMID 34032870].
FBXW10 is in a complex with RORA.